PSORS1C1 (Homo sapiens): relations recorded in Comparative Toxicogenomics Database
Pathway Commons computed the links between genes from records about chemicals. Many just mean that two genes share a chemical or a treatment in the cited papers.

PSORS1C1 is affected by 17beta-estradiol [PMID 22574217]; Arsenic [PMID 25304211]; CGP 52608 [PMID 28238834]; Resveratrol [PMID 23557933]; atrazine [PMID 22378314]; benzo[a]pyrene [PMID 27901495]; bisphenol A [PMID 31601247]; dioxygen [PMID 26516004]; silicon dioxide [PMID 25351596, 25895662]; sodium arsenite [PMID 34032870]; testosterone [PMID 33359661].
PSORS1C1 is in a complex with RORA.